Reactions of EC class 3.1.3 outside named pathways (BKMS-react) (part 1 of 2)

1. S-methyl-3-phospho-1-thio-D-glycerate + H2O = S-methyl-1-thio-D-glycerate + phosphate
   enzyme: methylphosphothioglycerate phosphatase (EC 3.1.3.14)
   note: natural substrates
   ids: KEGG R04317; MetaCyc 3.1.3.14-RXN; BRENDA BR10678
2. D-glycerate 2-phosphate + H2O = D-glycerate + phosphate
   enzyme: acid phosphatase (EC 3.1.3.2); phosphoglycerate phosphatase (EC 3.1.3.20)
   note: natural substrates
   ids: KEGG R01748; MetaCyc PHOSPHOGLYCERATE-PHOSPHATASE-RXN; SABIO-RK 1851; BRENDA BR10679
3. 3-(ADP)-2-phosphoglycerate + H2O = 3-(ADP)-glycerate + phosphate
   enzyme: ADP-phosphoglycerate phosphatase (EC 3.1.3.28)
   note: natural substrates
   ids: KEGG R03969; MetaCyc ADP-PHOSPHOGLYCERATE-PHOSPHATASE-RXN; BRENDA BR10681
4. N-acylneuraminate 9-phosphate + H2O = N-acylneuraminate + phosphate
   enzyme: N-acylneuraminate-9-phosphatase (EC 3.1.3.29)
   note: natural substrates
   ids: KEGG R02597; MetaCyc N-ACYLNEURAMINATE-9-PHOSPHATASE-RXN; SABIO-RK 2503; BRENDA BR10682
5. O-phospho-L(or D)-serine + H2O = L(or D)-serine + phosphate
   enzyme: alkaline phosphatase (EC 3.1.3.1); phosphoserine phosphatase (EC 3.1.3.3)
   note: natural substrates
   ids: MetaCyc PSERPHOSPHA-RXN; BRENDA BR10683
6. adenosine 3',5'-bisphosphate + H2O = AMP + phosphate
   enzyme: inositol-1,4-bisphosphate 1-phosphatase (EC 3.1.3.57); 3'(2'),5'-bisphosphate nucleotidase (EC 3.1.3.7); 3',5'-nucleoside bisphosphate phosphatase (EC 3.1.3.97)
   note: natural substrates
   ids: KEGG R00188; MetaCyc 325-BISPHOSPHATE-NUCLEOTIDASE-RXN; SABIO-RK 736; BRENDA BR10692
7. glycerol 2-phosphate + H2O = glycerol + phosphate
   enzyme: alkaline phosphatase (EC 3.1.3.1); fructose-bisphosphatase (EC 3.1.3.11); phosphoglycolate phosphatase (EC 3.1.3.18); glycerol-2-phosphatase (EC 3.1.3.19); acid phosphatase (EC 3.1.3.2); inositol-phosphate phosphatase (EC 3.1.3.25); 4-phytase (EC 3.1.3.26); N-acylneuraminate-9-phosphatase (EC 3.1.3.29); phosphoserine phosphatase (EC 3.1.3.3); phosphatidate phosphatase (EC 3.1.3.4); phosphoethanolamine/phosphocholine phosphatase (EC 3.1.3.75); 3-phytase (EC 3.1.3.8); glucose-6-phosphatase (EC 3.1.3.9)
   note: natural substrates
   ids: KEGG R01043; MetaCyc GLYCEROL-2-PHOSPHATASE-RXN; SABIO-RK 1325; BRENDA BR11735
8. sugar phosphate + H2O = sugar + phosphate
   enzyme: sugar-phosphatase (EC 3.1.3.23); sucrose-phosphate phosphatase (EC 3.1.3.24)
   note: general reaction; natural substrates, generic
   ids: KEGG R00804; MetaCyc SUGAR-PHOSPHATASE-RXN; BRENDA BR11737
9. [glycogen-synthase D] + H2O = [glycogen-synthase I] + phosphate
   enzyme: [glycogen-synthase-D] phosphatase (EC 3.1.3.42)
   note: natural substrates, protein
   ids: KEGG R04156; MetaCyc GLYCOGEN-SYNTHASE-D-PHOSPHATASE-RXN; BRENDA BR11743
10. [a protein]-tyrosine phosphate + H2O = [a protein]-tyrosine + phosphate
   enzyme: protein-tyrosine-phosphatase (EC 3.1.3.48)
   note: natural substrates
   ids: KEGG R02585; MetaCyc PROTEIN-TYROSINE-PHOSPHATASE-RXN; SABIO-RK 2491; BRENDA BR11748,BS425091
11. a 5'-ribonucleotide + H2O = a ribonucleoside + phosphate
   enzyme: acid phosphatase (EC 3.1.3.2); 5'-nucleotidase (EC 3.1.3.5)
   note: natural substrates
   ids: KEGG R07297; MetaCyc 5-NUCLEOTID-RXN,RXN-14473; SABIO-RK 8902; BRENDA BR11749
12. N-phosphocreatine + H2O = creatine + phosphate
   enzyme: acid phosphatase (EC 3.1.3.2)
   note: natural substrates
   ids: KEGG R01882; MetaCyc PHOSPHOAMIDASE-RXN; BRENDA BR26145
13. myo-inositol hexakisphosphate + H2O = 1L-myo-inositol 1,2,3,4,6-pentakisphosphate + phosphate
   enzyme: multiple inositol-polyphosphate phosphatase (EC 3.1.3.62); 5-phytase (EC 3.1.3.72)
   note: natural substrates
   ids: KEGG R07583; MetaCyc 3.1.3.72-RXN; BRENDA BR40588,BS289738
14. caldesmon phosphate + H2O = caldesmon + phosphate
   enzyme: caldesmon-phosphatase (EC 3.1.3.55)
   note: natural substrates
   ids: KEGG R02885; MetaCyc CALDESMON-PHOSPHATASE-RXN; BRENDA BR47935
15. phosphoenolpyruvate + H2O = pyruvate + phosphate
   enzyme: alkaline phosphatase (EC 3.1.3.1); acid phosphatase (EC 3.1.3.2); N-acylneuraminate-9-phosphatase (EC 3.1.3.29); phosphoenolpyruvate phosphatase (EC 3.1.3.60)
   note: natural substrates
   ids: KEGG R00208; MetaCyc PHOSPHOENOLPYRUVATE-PHOSPHATASE-RXN; SABIO-RK 742; BRENDA BR48162
16. myo-inositol hexakisphosphate + H2O = myo-inositol pentakisphosphate (mixed isomers) + phosphate
   enzyme: multiple inositol-polyphosphate phosphatase (EC 3.1.3.62)
   note: natural substrates
   ids: MetaCyc RXN-10944; BRENDA BR48163
17. 2-carboxy-D-arabinitol 1-phosphate + H2O = 2-carboxy-D-arabinitol + phosphate
   enzyme: 2-carboxy-D-arabinitol-1-phosphatase (EC 3.1.3.63)
   note: natural substrates
   ids: KEGG R04167; MetaCyc 2-CARBOXY-D-ARABINITOL-1-PHOSPHATASE-RXN; BRENDA BR48164
18. (9S,10S)-10-hydroxy-9-(phosphooxy)octadecanoate + H2O = (9S,10S)-9,10-dihydroxyoctadecanoate + phosphate
   enzyme: lipid-phosphate phosphatase (EC 3.1.3.76)
   note: natural substrates
   ids: KEGG R07582; MetaCyc 3.1.3.76-RXN; BRENDA BR48681
19. a 2'-deoxyribonucleoside 5'-monophosphate + H2O = a 2'-deoxyribonucleoside + phosphate
   enzyme: 5'-deoxynucleotidase (EC 3.1.3.89)
   note: natural substrates, nucleotide
   ids: MetaCyc RXN0-3741; BRENDA BR50547
20. maltose 6'-phosphate + H2O = maltose + phosphate
   enzyme: maltose 6'-phosphate phosphatase (EC 3.1.3.90)
   note: natural substrates
   ids: MetaCyc RXN-14475; BRENDA BR50684
21. N7-methyl-GMP + H2O = N7-methyl-guanosine + phosphate
   enzyme: 5'-nucleotidase (EC 3.1.3.5); 7-methylguanosine nucleotidase (EC 3.1.3.91)
   note: natural substrates
   ids: MetaCyc RXN-14704; SABIO-RK 13453; BRENDA BR50760
22. alpha-D-galactose 1-phosphate + H2O = D-galactose + phosphate
   enzyme: glucose-1-phosphatase (EC 3.1.3.10); acid phosphatase (EC 3.1.3.2); sugar-phosphatase (EC 3.1.3.23); inositol-phosphate phosphatase (EC 3.1.3.25); sugar-terminal-phosphatase (EC 3.1.3.58); L-galactose 1-phosphate phosphatase (EC 3.1.3.93); D-galactose 1-phosphate phosphatase (EC 3.1.3.94)
   note: natural substrates
   ids: MetaCyc RXN-14938; SABIO-RK 13296,9957; BRENDA BR50988,BS360911,BS73621
23. pseudouridine 5'-phosphate + H2O = pseudouridine + phosphate
   enzyme: pseudouridine 5'-phosphatase (EC 3.1.3.96)
   note: natural substrates
   ids: MetaCyc RXN-15703; BRENDA BR51192
24. nucleoside 3',5'-bisphosphate + H2O = nucleoside 5'-phosphate + phosphate
   enzyme: 3',5'-nucleoside bisphosphate phosphatase (EC 3.1.3.97)
   note: natural substrates, nucleotide
   ids: MetaCyc RXN-16009; BRENDA BR51307
25. a 1-acyl-sn-glycerol 3-phosphate + H2O = a 1-acyl-sn-glycerol + phosphate
   enzyme: 2-lysophosphatidate phosphatase (EC 3.1.3.106); acid phosphatase (EC 3.1.3.2); phosphatidate phosphatase (EC 3.1.3.4)
   note: natural substrates, generic
   ids: MetaCyc RXNQT-4375; BRENDA BR52850
26. amicoumacin A 2-phosphate + H2O = amicoumacin A + phosphate
   enzyme: amicoumacin phosphatase (EC 3.1.3.107)
   note: natural substrates
   ids: MetaCyc RXN-20946; BRENDA BR53001
27. Fructose 1-phosphate + H2O = Fructose + phosphate
   enzyme:  (EC 3.1.3); glucose-1-phosphatase (EC 3.1.3.10); fructose-bisphosphatase (EC 3.1.3.11); acid phosphatase (EC 3.1.3.2); mannitol-1-phosphatase (EC 3.1.3.22); sugar-phosphatase (EC 3.1.3.23); inositol-phosphate phosphatase (EC 3.1.3.25); sedoheptulose-bisphosphatase (EC 3.1.3.37); sugar-terminal-phosphatase (EC 3.1.3.58); 2-deoxyglucose-6-phosphatase (EC 3.1.3.68); 3-phytase (EC 3.1.3.8)
   note: natural substrates
   ids: KEGG R08548; MetaCyc RXN0-5186; SABIO-RK 9960; BRENDA BS13178
28. 2-Deoxyribose 5-phosphate + H2O = 2-Deoxyribose + phosphate
   enzyme:  (EC 3.1.3); sugar-phosphatase (EC 3.1.3.23); 2-deoxyglucose-6-phosphatase (EC 3.1.3.68)
   note: natural substrates
   ids: MetaCyc RXN-19383; SABIO-RK 14319; BRENDA BS13180
29. dCTP + H2O = dCDP + phosphate
   enzyme: acid phosphatase (EC 3.1.3.2); 3-phytase (EC 3.1.3.8)
   note: natural substrates
   ids: MetaCyc RXN-14216; SABIO-RK 7303; BRENDA BS141341
30. ATP + 2 H2O = AMP + 2 phosphate
   enzyme: alkaline phosphatase (EC 3.1.3.1)
   note: possibly two-step reaction (see R00086+R00122); natural substrates
   ids: KEGG R00085; MetaCyc APYRASE-RXN; SABIO-RK 670; BRENDA BS141361
31. 2'-deoxy-ATP + H2O = 2'-deoxy-ADP + phosphate + H+/out
   enzyme: acid phosphatase (EC 3.1.3.2); 3-phytase (EC 3.1.3.8)
   note: natural substrates
   ids: MetaCyc RXN-14214; SABIO-RK 7302; BRENDA BS141408
32. bis(p-nitrophenyl)phosphate + H2O = p-nitrophenol + p-nitrophenylphosphate
   enzyme: acid phosphatase (EC 3.1.3.2); 5'-nucleotidase (EC 3.1.3.5)
   note: natural substrates
   ids: MetaCyc RXN0-1261; SABIO-RK 6769; BRENDA BS165380
33. O-phospho-L-tyrosine + H2O = L-tyrosine + phosphate
   enzyme: alkaline phosphatase (EC 3.1.3.1); thiamine phosphate phosphatase (EC 3.1.3.100); protein-serine/threonine phosphatase (EC 3.1.3.16); acid phosphatase (EC 3.1.3.2); phosphoserine phosphatase (EC 3.1.3.3); protein-tyrosine-phosphatase (EC 3.1.3.48); phosphoenolpyruvate phosphatase (EC 3.1.3.60); 3-phytase (EC 3.1.3.8)
   note: natural substrates
   ids: MetaCyc RXN-14534; SABIO-RK 13055,9571; BRENDA BS165625
34. diphosphoinositol pentakisphosphate + H2O = inositol hexakisphosphate + phosphate
   enzyme: inositol-polyphosphate 5-phosphatase (EC 3.1.3.56)
   note: see R05777; natural substrates
   ids: KEGG R05779; MetaCyc RXN-10964; SABIO-RK 5371; BRENDA BS260006
35. D-glucosamine-6-phosphate + H2O = D-glucosamine + phosphate
   enzyme:  (EC 3.1.3); acid phosphatase (EC 3.1.3.2); sugar-phosphatase (EC 3.1.3.23); N-acylneuraminate-9-phosphatase (EC 3.1.3.29); sugar-terminal-phosphatase (EC 3.1.3.58); kanosamine-6-phosphate phosphatase (EC 3.1.3.92)
   note: natural substrates
   ids: MetaCyc RXN-17745; SABIO-RK 10401; BRENDA BS360906
36. D-gluconate 6-phosphate + H2O = D-gluconate + phosphate
   enzyme:  (EC 3.1.3); 5-amino-6-(5-phospho-D-ribitylamino)uracil phosphatase (EC 3.1.3.104); acid phosphatase (EC 3.1.3.2); N-acylneuraminate-9-phosphatase (EC 3.1.3.29); sugar-terminal-phosphatase (EC 3.1.3.58); phosphoenolpyruvate phosphatase (EC 3.1.3.60); 3-phytase (EC 3.1.3.8)
   note: natural substrates
   ids: MetaCyc RXN0-5185; SABIO-RK 9556; BRENDA BS360931
37. O-phospho-L-threonine + H2O = L-threonine + phosphate
   enzyme:  (EC 3.1.3); alkaline phosphatase (EC 3.1.3.1); protein-serine/threonine phosphatase (EC 3.1.3.16); acid phosphatase (EC 3.1.3.2); phosphoserine phosphatase (EC 3.1.3.3); protein-tyrosine-phosphatase (EC 3.1.3.48); phosphoenolpyruvate phosphatase (EC 3.1.3.60)
   note: natural substrates
   ids: MetaCyc RXN-14505; SABIO-RK 10700; BRENDA BS360938
38. DL-myo-inositol-1-monophosphate + H2O = DL-myo-inositol + phosphate
   enzyme: acid phosphatase (EC 3.1.3.2); inositol-phosphate phosphatase (EC 3.1.3.25); 3-phytase (EC 3.1.3.8)
   note: natural substrates
   ids: MetaCyc RXN-10949; BRENDA BS364530
39. deoxynucleoside 3'-phosphate + H2O = deoxynucleoside + phosphate
   enzyme: deoxynucleotide 3'-phosphatase (EC 3.1.3.34)
   note: natural substrates, nucleotide
   ids: KEGG R02751; MetaCyc DEOXYNUCLEOTIDE-3-PHOSPHATASE-RXN; BRENDA BR10687,BS369662
40. dGTP + H2O = dGDP + phosphate
   enzyme: acid phosphatase (EC 3.1.3.2); 3-phytase (EC 3.1.3.8)
   note: natural substrates
   ids: MetaCyc RXN-14217; SABIO-RK 7304; BRENDA BS373042
41. 3'-TMP + H2O = thymidine + phosphate
   enzyme: acid phosphatase (EC 3.1.3.2); polynucleotide 3'-phosphatase (EC 3.1.3.32); deoxynucleotide 3'-phosphatase (EC 3.1.3.34)
   note: natural substrates
   ids: MetaCyc RXN-14521; BRENDA BS381060
42. 1-oleoyl-2-lyso-sn-glycerol 3-phosphate + H2O = 1-oleoyl-sn-glycerol + phosphate
   enzyme: 2-lysophosphatidate phosphatase (EC 3.1.3.106); phosphatidylglycerophosphatase (EC 3.1.3.27); phosphatidate phosphatase (EC 3.1.3.4); lipid-phosphate phosphatase (EC 3.1.3.76)
   note: natural substrates
   ids: MetaCyc RXN-19707; SABIO-RK 15869; BRENDA BS382227
43. dGDP + H2O = dGMP + phosphate
   enzyme: 5'-nucleotidase (EC 3.1.3.5)
   note: natural substrates
   ids: MetaCyc RXN-14218; SABIO-RK 13970; BRENDA BS384600
44. isopentenyl diphosphate + H2O = isopentenyl phosphate + phosphate
   enzyme: phosphatidylglycerophosphatase (EC 3.1.3.27);  (EC 3.1.3.af)
   note: natural substrates
   ids: MetaCyc RXN-22772; BRENDA BS397485
45. myo-inositol 5-phosphate + H2O = myo-inositol + phosphate
   enzyme: inositol-phosphate phosphatase (EC 3.1.3.25); 4-phytase (EC 3.1.3.26); L-galactose 1-phosphate phosphatase (EC 3.1.3.93)
   note: Acts on five of the six isomers of myo-inositol phosphate, all except myo-inositol 2-phosphate, but does not act on myo-inositol bearing more than one phosphate group. It also acts on adenosine 2'-phosphate (but not the 3'- or 5'- phosphates), sn-glycerol 3-phosphate and glycerol 2-phosphate. Two isoforms are known |CITS: [9322233]|.; natural substrates
   ids: MetaCyc RXN-10953; BRENDA BS415683
46. 1-lauroyl-2-lysophosphatidate + H2O = 1-lauroyl-sn-glycerol + phosphate
   enzyme: 2-lysophosphatidate phosphatase (EC 3.1.3.106)
   note: natural substrates
   ids: MetaCyc RXN-19708; BRENDA BS416013
47. 1-myristoyl-2-lysophosphatidate + H2O = 1-myristoyl-sn-glycerol + phosphate
   enzyme: 2-lysophosphatidate phosphatase (EC 3.1.3.106); lipid-phosphate phosphatase (EC 3.1.3.76)
   note: natural substrates
   ids: MetaCyc RXN-19709; SABIO-RK 15874; BRENDA BS416023,BS429596,BS448790
48. 1-palmitoyl-2-lysophosphatidate + H2O = 1-palmitoyl-sn-glycerol + phosphate
   enzyme: 2-lysophosphatidate phosphatase (EC 3.1.3.106); lipid-phosphate phosphatase (EC 3.1.3.76)
   note: natural substrates
   ids: MetaCyc RXN-19710; SABIO-RK 15867; BRENDA BS416030
49. 1-stearoyl-2-lysophosphatidate + H2O = 1-stearoyl-sn-glycerol + phosphate
   enzyme: 2-lysophosphatidate phosphatase (EC 3.1.3.106); lipid-phosphate phosphatase (EC 3.1.3.76)
   note: natural substrates
   ids: MetaCyc RXN-19711; SABIO-RK 15868; BRENDA BS416040,BS448975
50. [protein]-L-threonine phosphate + H2O = [protein]-L-threonine + phosphate
   enzyme:  (EC 3.1.3); protein-serine/threonine phosphatase (EC 3.1.3.16)
   note: natural substrates, protein
   ids: MetaCyc RXN-9921; BRENDA BS425090
51. 1,3-dihydroxyacetone phosphate + H2O = 1,3-dihydroxyacetone + phosphate
   enzyme:  (EC 3.1.3); alkaline phosphatase (EC 3.1.3.1); phosphoglycolate phosphatase (EC 3.1.3.18); acid phosphatase (EC 3.1.3.2); glycerol-1-phosphatase (EC 3.1.3.21); sugar-phosphatase (EC 3.1.3.23); 3-phosphoglycerate phosphatase (EC 3.1.3.38)
   note: natural substrates
   ids: KEGG R01010; MetaCyc RXN0-7249; BRENDA BS446546
52. glyceraldehyde-3-phosphate + H2O = glyceraldehyde + phosphate
   enzyme:  (EC 3.1.3); phosphoglycolate phosphatase (EC 3.1.3.18); acid phosphatase (EC 3.1.3.2); sugar-phosphatase (EC 3.1.3.23)
   note: natural substrates
   ids: MetaCyc RXN0-7250; BRENDA BS447566,BS73635
53. 2'-AMP + H2O = adenosine + phosphate
   enzyme:  (EC 3.1.3); alkaline phosphatase (EC 3.1.3.1); acid phosphatase (EC 3.1.3.2); inositol-phosphate phosphatase (EC 3.1.3.25); nucleotidase (EC 3.1.3.31); protein-tyrosine-phosphatase (EC 3.1.3.48)
   note: natural substrates
   ids: MetaCyc RXN-14513; SABIO-RK 10734; BRENDA BS64619
54. 3'-dUMP + H2O = deoxyuridine + phosphate
   enzyme: acid phosphatase (EC 3.1.3.2); deoxynucleotide 3'-phosphatase (EC 3.1.3.34)
   note: natural substrates
   ids: MetaCyc RXN-14523; SABIO-RK 8205; BRENDA BS64625
55. 3'-dCMP + H2O = deoxycytidine + phosphate
   enzyme: acid phosphatase (EC 3.1.3.2); deoxynucleotide 3'-phosphatase (EC 3.1.3.34)
   note: natural substrates
   ids: MetaCyc RXN-14522; BRENDA BS64630
56. 2'-GMP + H2O = guanosine + phosphate
   enzyme:  (EC 3.1.3); alkaline phosphatase (EC 3.1.3.1); inositol-phosphate phosphatase (EC 3.1.3.25)
   note: natural substrates
   ids: MetaCyc RXN-14512; BRENDA BS73519
57. 2'-CMP + H2O = cytidine + phosphate
   enzyme:  (EC 3.1.3); alkaline phosphatase (EC 3.1.3.1); inositol-phosphate phosphatase (EC 3.1.3.25)
   note: natural substrates
   ids: MetaCyc RXN-14511; BRENDA BS73523
58. 2'-UMP + H2O = uridine + phosphate
   enzyme:  (EC 3.1.3); alkaline phosphatase (EC 3.1.3.1); inositol-phosphate phosphatase (EC 3.1.3.25)
   note: natural substrates
   ids: MetaCyc RXN-14510; BRENDA BS73530
59. cysteamine S-phosphate + H2O = cysteamine + phosphate
   enzyme:  (EC 3.1.3); alkaline phosphatase (EC 3.1.3.1)
   note: natural substrates
   ids: MetaCyc RXN-14514; BRENDA BS73565
60. alpha-D-mannose 1-phosphate + H2O = alpha-D-mannose + phosphate
   enzyme:  (EC 3.1.3); sugar-phosphatase (EC 3.1.3.23)
   note: natural substrates
   ids: MetaCyc RXN-17725; BRENDA BS73622
61. D-mannose 6-phosphate + H2O = D-mannose + phosphate
   enzyme:  (EC 3.1.3); glucose-1-phosphatase (EC 3.1.3.10); trehalose-phosphatase (EC 3.1.3.12); acid phosphatase (EC 3.1.3.2); sugar-phosphatase (EC 3.1.3.23); N-acylneuraminate-9-phosphatase (EC 3.1.3.29); sugar-terminal-phosphatase (EC 3.1.3.58); glucose-6-phosphatase (EC 3.1.3.9)
   note: natural substrates
   ids: MetaCyc RXN-17724; SABIO-RK 7278,9955; BRENDA BS73629
62. a 3'-phosphopolynucleotide + H2O = a polynucleotide + phosphate
   enzyme: polynucleotide 3'-phosphatase (EC 3.1.3.32)
   note: natural substrates, generic, polymer, nucleotide
   ids: KEGG R02248; BRENDA BR10685,BS421802
63. a 5'-phosphopolynucleotide + H2O = a polynucleotide + phosphate
   enzyme: polynucleotide 5'-phosphatase (EC 3.1.3.33)
   note: natural substrates
   ids: KEGG R02249; SABIO-RK 2219; BRENDA BR10686
64. [phosphorylase a] + 5 H2O = 2 [phosphorylase b] + 4 phosphate
   enzyme: protein-serine/threonine phosphatase (EC 3.1.3.16); [phosphorylase] phosphatase (EC 3.1.3.17)
   note: natural substrates
   ids: KEGG R00077; MetaCyc PHOSPHORYLASE-PHOSPHATASE-RXN; SABIO-RK 664; BRENDA BR11734
65. [pyruvate dehydrogenase (acetyl-transferring)] phosphate + H2O = [pyruvate dehydrogenase (acetyl-transferring)] + phosphate
   enzyme: [pyruvate dehydrogenase (acetyl-transferring)]-phosphatase (EC 3.1.3.43); [acetyl-CoA carboxylase]-phosphatase (EC 3.1.3.44); [hydroxymethylglutaryl-CoA reductase (NADPH)]-phosphatase (EC 3.1.3.47); [pyruvate kinase]-phosphatase (EC 3.1.3.49); [3-methyl-2-oxobutanoate dehydrogenase (2-methylpropanoyl-transferring)]-phosphatase (EC 3.1.3.52); [myosin-light-chain] phosphatase (EC 3.1.3.53)
   note: natural substrates
   ids: KEGG R03151,R03273,R03450,R03515,R03993,R04542; SABIO-RK 13674; BRENDA BR11744,BR11747,BR15943,BR15944,BR47933,BS358870
66. a 3'-ribonucleotide + H2O = a ribonucleoside + phosphate
   enzyme: 3'-nucleotidase (EC 3.1.3.6)
   note: general reaction; natural substrates, nucleotide
   ids: KEGG R03060; BRENDA BR11750
67. [a protein]-serine/threonine phosphate + H2O = [a protein]-serine/threonine + phosphate
   enzyme: protein-serine/threonine phosphatase (EC 3.1.3.16); protein-tyrosine-phosphatase (EC 3.1.3.48)
   note: natural substrates
   ids: KEGG R00164; SABIO-RK 250; BRENDA BR15937,BS369734
68. ITP + D-glucose = IDP + D-glucose 6-phosphate
   enzyme: glucose-6-phosphatase (EC 3.1.3.9)
   note: natural substrates
   ids: KEGG R00725; SABIO-RK 14,8536; BRENDA BS356928
69. dIMP + H2O = deoxyinosine + phosphate
   enzyme: nucleotidase (EC 3.1.3.31); 5'-nucleotidase (EC 3.1.3.5); 5'-deoxynucleotidase (EC 3.1.3.89)
   note: natural substrates
   ids: SABIO-RK 11288; BRENDA BS364580
70. 3-phospho-D-serine + H2O = D-serine + phosphate
   enzyme: phosphoserine phosphatase (EC 3.1.3.3)
   note: natural substrates
   ids: KEGG R02853; SABIO-RK 2717; BRENDA BS446058
71. 1D-myo-Inositol 1,3,4-trisphosphate + H2O <=> D-myo-Inositol 1,3-bisphosphate + Orthophosphate
   enzyme: phosphatidylinositol-3,4-bisphosphate 4-phosphatase (EC 3.1.3.66)
   note: natural substrates
   ids: MetaCyc RXN-10959
72. Cobamide coenzyme + H2O <=> Adenosyl cobinamide phosphate + alpha-Ribazole
   enzyme:  (EC 3.1.3.M12)
   note: natural substrates
   ids: MetaCyc RXN-22471
73. D-fructose 6-phosphate + H2O = D-fructose + phosphate
   enzyme: alkaline phosphatase (EC 3.1.3.1); glucose-1-phosphatase (EC 3.1.3.10); trehalose-phosphatase (EC 3.1.3.12); acid phosphatase (EC 3.1.3.2); mannitol-1-phosphatase (EC 3.1.3.22); sugar-phosphatase (EC 3.1.3.23); sucrose-phosphate phosphatase (EC 3.1.3.24); inositol-phosphate phosphatase (EC 3.1.3.25); 4-phytase (EC 3.1.3.26); N-acylneuraminate-9-phosphatase (EC 3.1.3.29); phosphoserine phosphatase (EC 3.1.3.3); sedoheptulose-bisphosphatase (EC 3.1.3.37); sugar-terminal-phosphatase (EC 3.1.3.58); 2-deoxyglucose-6-phosphatase (EC 3.1.3.68); 3-phytase (EC 3.1.3.8)
   note: natural substrates
   ids: SABIO-RK 9956; BRENDA BS13177
74. D-ribose 5-phosphate + H2O = D-ribose + phosphate
   enzyme: alkaline phosphatase (EC 3.1.3.1); glucose-1-phosphatase (EC 3.1.3.10); 5-amino-6-(5-phospho-D-ribitylamino)uracil phosphatase (EC 3.1.3.104); acid phosphatase (EC 3.1.3.2); sugar-phosphatase (EC 3.1.3.23); inositol-phosphate phosphatase (EC 3.1.3.25); 4-phytase (EC 3.1.3.26); N-acylneuraminate-9-phosphatase (EC 3.1.3.29); 5'-nucleotidase (EC 3.1.3.5); sugar-terminal-phosphatase (EC 3.1.3.58); phosphoenolpyruvate phosphatase (EC 3.1.3.60); 2-deoxyglucose-6-phosphatase (EC 3.1.3.68); phosphoethanolamine/phosphocholine phosphatase (EC 3.1.3.75); 3-phytase (EC 3.1.3.8)
   note: natural substrates
   ids: SABIO-RK 7712; BRENDA BS13179
75. inositol 4,5-bisphosphate + H2O = inositol 4-phosphate + phosphate
   enzyme: phosphoinositide 5-phosphatase (EC 3.1.3.36); inositol-polyphosphate 5-phosphatase (EC 3.1.3.56)
   note: natural substrates
   ids: SABIO-RK 7977; BRENDA BS360883
76. phosphorylated ERK2 + H2O = ERK2 + phosphate
   enzyme: protein-serine/threonine phosphatase (EC 3.1.3.16); protein-tyrosine-phosphatase (EC 3.1.3.48)
   note: natural substrates
   ids: SABIO-RK 15592; BRENDA BS380712
77. [pyruvate dehydrogenase (lipoamide)]-phosphate + H2O = [pyruvate dehydrogenase (lipoamide)] + phosphate
   enzyme: [pyruvate dehydrogenase (acetyl-transferring)]-phosphatase (EC 3.1.3.43)
   note: natural substrates
   ids: SABIO-RK 3244; BRENDA BS73758
78. ecdysone 22-phosphate + H2O = ecdysone + phosphate
   enzyme:  (EC 3.1.3)
   note: natural substrates
   ids: MetaCyc RXN-14766; SABIO-RK 6845
79. 2'-deoxyadenosine 3'-monophosphate + H2O = 2'-deoxyadenosine + phosphate
   enzyme: acid phosphatase (EC 3.1.3.2); deoxynucleotide 3'-phosphatase (EC 3.1.3.34)
   note: natural substrates
   ids: MetaCyc RXN-14524; SABIO-RK 8203
80. 2'-deoxyguanosine 3'-monophosphate + H2O = 2'-deoxyguanosine + phosphate
   enzyme: acid phosphatase (EC 3.1.3.2); nucleotidase (EC 3.1.3.31); deoxynucleotide 3'-phosphatase (EC 3.1.3.34)
   note: natural substrates
   ids: MetaCyc RXN-14525; SABIO-RK 8204
81. N-Acetyl-D-mannosamine + Orthophosphate <=> N-Acetyl-D-mannosamine 6-phosphate + H2O
   enzyme:  (EC 3.1.3); N-acylneuraminate-9-phosphatase (EC 3.1.3.29)
   note: natural substrates
   ids: KEGG R02706; SABIO-RK 10400
82. trans,trans-Farnesyl diphosphate + 2 H2O <=> (2E,6E)-Farnesol + 2 Orthophosphate
   enzyme:  (EC 3.1.3)
   note: natural substrates
   ids: KEGG R08144
83. Pantetheine 4'-phosphate + H2O <=> Pantetheine + Orthophosphate
   enzyme:  (EC 3.1.3)
   note: natural substrates
   ids: 
84. Salbostatin 6'-phosphate + H2O <=> Salbostatin + Orthophosphate
   enzyme:  (EC 3.1.3)
   note: natural substrates
   ids: 
85. H. pylori KDO2-lipid A + H2O <=> 1-Dephospho-KDO2-lipid A + Orthophosphate
   enzyme:  (EC 3.1.3)
   note: natural substrates
   ids: 
86. 1-PEtN-KDO-lipid A + H2O <=> 4'-Dephosphorylated 1-PEtN-KDO-lipid A + Orthophosphate
   enzyme:  (EC 3.1.3)
   note: natural substrates, protein
   ids: 
87. 2-phospho-L-ascorbate + H2O = L-ascorbate + phosphate
   enzyme:  (EC 3.1.3)
   note: natural substrates
   ids: MetaCyc 2-PHOSPHOASCORBATE-DEPHOSPHORYLATION-RXN
88. ribonucleoside 3'-phosphate + H2O = ribonucleoside + phosphate
   enzyme: 3'-nucleotidase (EC 3.1.3.6)
   note: natural substrates, nucleotide
   ids: MetaCyc 3-NUCLEOTID-RXN
89. [protein] (L-serine/L-threonine) phosphate + H2O = [protein]-(L-serine/L-threonine) + phosphate
   enzyme: protein-serine/threonine phosphatase (EC 3.1.3.16)
   note: natural substrates, protein
   ids: MetaCyc 3.1.3.16-RXN
90. [pyruvate dehydrogenase E1 alpha subunit]-O-phospho-L-serine + H2O = [pyruvate dehydrogenase E1 alpha subunit]-L-serine + phosphate
   enzyme: [pyruvate dehydrogenase (acetyl-transferring)]-phosphatase (EC 3.1.3.43)
   note: natural substrates, protein
   ids: MetaCyc 3.1.3.43-RXN
91. hydroxymethylglutaryl-CoA reductase (NADPH) phosphate + H2O = phosphate + hydroxymethylglutaryl-CoA reductase (NADPH)
   enzyme: [hydroxymethylglutaryl-CoA reductase (NADPH)]-phosphatase (EC 3.1.3.47)
   note: natural substrates, generic, protein
   ids: MetaCyc 3.1.3.47-RXN
92. H2O + phosphorylated-3-methyl-2-oxobutanoate dehydrogenase = phosphate + 3-methyl-2-oxobutanoate dehydrogenase
   enzyme: [3-methyl-2-oxobutanoate dehydrogenase (2-methylpropanoyl-transferring)]-phosphatase (EC 3.1.3.52)
   note: natural substrates, protein
   ids: MetaCyc 3.1.3.52-RXN
93. [acetyl-CoA carboxylase]-O-phospho-L-serine + H2O = [acety CoA-carboxylases] L-serine + phosphate
   enzyme: [acetyl-CoA carboxylase]-phosphatase (EC 3.1.3.44)
   note: natural substrates, protein
   ids: MetaCyc ACETYL-COA-CARBOXYLASE-PHOSPHATASE-RXN
94. phosphorylated isocitrate dehydrogenase + H2O = isocitrate dehydrogenase + phosphate
   enzyme:  (EC 3.1.3)
   note: natural substrates, protein
   ids: MetaCyc DEPHOSICITDEHASE-RXN
95. [myosin light-chain]-O-phospho-L-serine + H2O = phosphate + [myosin light-chain] L-serine
   enzyme: [myosin-light-chain] phosphatase (EC 3.1.3.53)
   note: natural substrates
   ids: MetaCyc MYOSIN-LIGHT-CHAIN-PHOSPHATASE-RXN
96. 3'-phosphopolynucleotide + H2O = polynucleotide without a 3'-phosphate + phosphate
   enzyme: polynucleotide 3'-phosphatase (EC 3.1.3.32)
   note: natural substrates, generic, polymer, nucleotide
   ids: MetaCyc POLYNUCLEOTIDE-3-PHOSPHATASE-RXN
97. H2O + phosphorylated pyruvate kinase = phosphate + pyruvate kinase
   enzyme: [pyruvate kinase]-phosphatase (EC 3.1.3.49)
   note: natural substrates, protein
   ids: MetaCyc PYRUVATE-KINASE-PHOSPHATASE-RXN
98. D-myo-inositol (1,4,5,6)-tetrakisphosphate + H2O = D-myo-inositol (1,4,5)-trisphosphate + phosphate
   enzyme:  (EC 3.1.3)
   note: natural substrates
   ids: MetaCyc RXN-10946
99. 6-phosphogluco-amylopectin + H2O = 6-phosphogluco-amylopectin + phosphate
   enzyme:  (EC 3.1.3)
   note: natural substrates, polymer
   ids: MetaCyc RXN-12217
100. 6-phosphogluco-3-phosphogluco-amylopectin + H2O = 6-phosphogluco-3-phosphogluco-amylopectin + phosphate
   enzyme:  (EC 3.1.3)
   note: A glucan phosphatase in |ORG-5993| can remove one or more phosphate residues from one or more C6- or C3-phosphoglucosyl residues |CITS: [20018599]|.; natural substrates, polymer
   ids: MetaCyc RXN-12218
101. phosphatidylglycerolphosphate (1-oleoyl, 2-palmitoyl) + H2O = 1-oleoyl-2-palmitoyl-phosphatidylglycerol + phosphate
   enzyme: phosphatidylglycerophosphatase (EC 3.1.3.27)
   note: natural substrates, generic
   ids: MetaCyc RXN-13313
102. D-ribose 5-phosphate + H2O = aldehydo-D-ribose + phosphate
   enzyme:  (EC 3.1.3)
   note: natural substrates
   ids: MetaCyc RXN-14509
103. galactitol 1-phosphate + H2O = galactitol + phosphate
   enzyme: sorbitol-6-phosphatase (EC 3.1.3.50)
   note: natural substrates
   ids: MetaCyc RXN-14817
104. 1-stearoyl-2-palmitoyl-sn-glycerol 3-phosphate + H2O = 1-stearoyl-2-palmitoyl-sn-glycerol + phosphate
   enzyme: phosphatidate phosphatase (EC 3.1.3.4)
   note: natural substrates
   ids: MetaCyc RXN-16030
105. 2,3-bis-O-geranylgeranyl-sn-glycero-1-phospho-3'-sn-glycerol 1-phosphate + H2O = 2,3-bis-O-geranylgeranyl-sn-glycero-1-phospho-3'-sn-glycerol + phosphate
   enzyme:  (EC 3.1.3)
   note: natural substrates
   ids: MetaCyc RXN-16517
106. D-myo-inositol (2,3,4,5) tetrakisphosphate + H2O = D-myo-inositol (2,4,5) trisphosphate + phosphate
   enzyme: multiple inositol-polyphosphate phosphatase (EC 3.1.3.62)
   note: natural substrates
   ids: MetaCyc RXN-17489
107. D-myo-inositol (2,4,5) trisphosphate + H2O = D-myo-inositol (2,5) bisphosphate + phosphate
   enzyme: multiple inositol-polyphosphate phosphatase (EC 3.1.3.62)
   note: natural substrates
   ids: MetaCyc RXN-17490
108. D-myo-inositol (2,5) bisphosphate + H2O = 1D-myo-inositol 2-monophosphate + phosphate
   enzyme: multiple inositol-polyphosphate phosphatase (EC 3.1.3.62)
   note: natural substrates
   ids: MetaCyc RXN-17493
109. D-myo-inositol (1,2,3,4,5)-pentakisphosphate + H2O = D-myo-inositol (2,3,4,5) tetrakisphosphate + phosphate
   enzyme: multiple inositol-polyphosphate phosphatase (EC 3.1.3.62)
   note: natural substrates
   ids: MetaCyc RXN-17495
110. 2-oxo-3-(phosphooxy)propyl 7-methyl-3-oxooctanoate + H2O = 3-hydroxy-2-oxopropyl 7-methyl-3-oxooctanoate + phosphate
   enzyme:  (EC 3.1.3)
   note: natural substrates
   ids: MetaCyc RXN-18645
111. psilocybin + H2O = psilocin + phosphate
   enzyme:  (EC 3.1.3)
   note: natural substrates
   ids: MetaCyc RXN-19126
112. 5-hydroxybenzimidazole ribotide phosphate + H2O = 5-hydroxybenzimidazole ribotide + phosphate
   enzyme: adenosylcobalamin/alpha-ribazole phosphatase (EC 3.1.3.73)
   note: natural substrates
   ids: MetaCyc RXN-19313
113. [protein]-phospho-L-aspartate + H2O = [protein]-L-aspartate + phosphate + H+
   enzyme:  (EC 3.1.3)
   note: natural substrates, protein
   ids: MetaCyc RXN-19780
114. [DNA]-nucleotide-3'-phosphate + H2O = [DNA]-3'-hydroxyl + phosphate
   enzyme:  (EC 3.1.3)
   note: natural substrates, nucleotide
   ids: MetaCyc RXN-20426
115. 5-fluorouridine 5'-monophosphate + H2O = 5-fluorouridine + phosphate
   enzyme:  (EC 3.1.3.M8)
   note: natural substrates
   ids: MetaCyc RXN-21067
116. 5'-phospho-[polynucleotide] + H2O = polynucleotide + phosphate
   enzyme: polynucleotide 5'-phosphatase (EC 3.1.3.33)
   note: natural substrates, generic, polymer, nucleotide
   ids: MetaCyc RXN-21861
117. P. gingivalis Kdo2-lipid A (penta-acylated, bis-phosphorylated) + H2O = P. gingivalis Kdo2-lipid A (penta-acylated, 1-dephosphorylated) + phosphate
   enzyme:  (EC 3.1.3.M10)
   note: natural substrates, generic, protein
   ids: MetaCyc RXN-22261
118. P. gingivalis Kdo2-lipid A (penta-acylated, 1-dephosphorylated) + H2O = P. gingivalis Kdo2-lipid A (penta-acylated, non-phosphorylated) + phosphate
   enzyme:  (EC 3.1.3.M11)
   note: natural substrates, generic, protein
   ids: MetaCyc RXN-22272
119. Coalpha-[alpha-(adenin-7-yl)]-Cobeta-adenosylcobamide + H2O = adenosyl-cobinamide phosphate + adenosine + H+
   enzyme:  (EC 3.1.3.M12)
   note: natural substrates
   ids: MetaCyc RXN-22470
120. cobamide + H2O = cobinamide phosphate + cobamide lower ligand ribotide + H+
   enzyme:  (EC 3.1.3.M12)
   note: natural substrates
   ids: MetaCyc RXN-22473
121. SEP-540 + H2O = SEP-460 + phosphate
   enzyme:  (EC 3.1.3)
   note: natural substrates
   ids: MetaCyc RXN-23138
122. [protein]-O-phospho-L-serine + H2O = [protein]-L-serine + phosphate
   enzyme:  (EC 3.1.3)
   note: natural substrates, protein
   ids: MetaCyc RXN-9920